δ-guaiene biosynthesis

Source: MetaCyc pathway diagram

Processes:
1. (2E,6E)-farnesyl diphosphate => (+)-germacrene A + diphosphate
   catalysed by: GAS; germacrene A synthase; δ-guaiene synthase; CiGASsh; δ-selinene synthase
2. (+)-germacrene A => δ-guaiene
   catalysed by: δ-guaiene synthase

Identifier: PWY-6669
